Organism: Homo sapiens
Source: DisGeNet, disease

Members (207):
1. AATK, ACSL4, AHCY, AHR, AKT1, ALB, ALDH18A1, ALDOA, ALK, ANP32A, ANXA1, ANXA5, APC, APEX1, APOA1, APOBEC3B, AQP4, ARAF, ARG1, ARHGAP35, ATM, ATP5PD, ATR, AURKC, BAP1, BRAF, BZW2, CAMK4, CAPG, CCT5, CDKN2B, CLPTM1L, CMTR2, CREBBP, CSNK1E, CSRP3, CTNNB1, CYP2A13, DDR2, DOT1L, EGFR, EIF2AK1, EIF2AK2, EIF2B1, EIF2B4, EIF2B5, EIF3E, EML4, ENO1, EP300
2. EPHA3, EPHA5, EPHA8, ERBB2, ERCC1, ERN1, ERP29, FASN, FASTK, FBL, FGFR2, FGFR3, FGFR4, FKBP11, FLT1, FOXO3, GAPDH, GAR1, GART, GNG11, GNPNAT1, GOLM1, GRWD1, GUCY2F, H1-10, H2BC7, HELLS, HK1, HK2, HMGB2, HNRNPA1, HRAS, HSD17B10, HSPB1, IMPDH2, INSRR, IPO4, IPO5, IRAK1, IRAK2, JUNB, KDR, KEAP1, KLF5, KPNA2, KRAS, KSR2, LATS1, LATS2, LDHA
3. LMNA, LMNB1, MAP2K1, MAP3K15, MAPK14, MKI67, MLH1, MOS, MRPL12, MRPS5, MS4A1, MSH3, MSH6, MXRA5, MYC, MYO18B, NAA10, NCL, NEK1, NFE2L2, NOP56, NOP58, NPM1, NPM3, NRAS, NTRK2, NTRK3, NUDT21, OGG1, PABPC4, PAK5, PCBD1, PIGN, PIK3CA, PLK2, POLR1D, PPAN, PPP3CA, PRKD2, PRKDC, PSAT1, PSKH2, RAF1, RANGRF, RASA1, RCL1, RFC4, ROS1, RPL10A, RPL13A
4. RPL27A, RPL36A, RPS6KA6, RPS6KC1, RPSA, RRM1, RRM2, RRS1, SATB1, SCYL2, SFN, SFTPC, SFXN1, SGK2, SHMT1, SLC15A2, SLC19A1, SLC4A4, SLC4A7, SLC67A1, SLK, SMARCC1, SNRPG, SOD2, SOS1, SOX2, SRM, SRR, STK11, STK39, STRBP, SUCLG2, TAF1L, TAOK3, TEC, TF, TIMM10, TK1, TNFSF10, TNK1, TNK2, TOMM40, TOP2A, TP63, TPI1, TRIM33, TRPM6, TTF1, TTN, TYMS
5. UCK2, ULK1, VAV1, WNK1, XPC, XRCC5, XRCC6

Category: Adenocarcinoma of lung (disorder)